Organism: Homo sapiens
Source: Wang, function

Members (11):
- FNTA, HAT1, KAT7, MATK, NMT1, POFUT1, POLD3, PYGM, SHOC2, SOAT1, STK11IP

Category: transferase